N-methylamino-2-nitro-4-N',N'-bis(2-hydroxyethyl)aminobenzene
Mus musculus, Comparative Toxicogenomics Database, MeSH C007906

Effects on cell and tissue processes:
- N-methylamino-2-nitro-4-N',N'-bis(2-hydroxyethyl)aminobenzene results in increased replication-born double-strand break repair via sister chromatid exchange, in Hepatocytes (PMID 2361189)
